Automatic matches of the figure's words to Homo sapiens gene names (unchecked): MYD88, RB1, NLRP3
Automatic matches of the figure's words to Mus musculus gene names (unchecked): Myd88, ba, Rb1, Nlrp3

Caption: ALI, acute liver injury; D-GalN, d-galactosamine; LPS, lipopolysaccharide; MyD88, myeloid differentiation factor 88; NF-κB, nuclear factor-kappa B; NLRP3, NLR family, pyrin domain-containing 3 protein; TLR4, toll-like receptor 4.
Paper: Ginsenoside Rb1 Reduces D-GalN/LPS-induced Acute Liver Injury by Regulating TLR4/NF-κB Signaling and NLRP3 Inflammasome. Yimei Liu, et al. J Clin Transl Hepatol. 2022 Jun 28;10(3):474-485. PMC9240244, F7
Pathway figure: Working model of the protective effects of Rb1 against D-GalN/LPS induced ALI: Rb1 inhibition of the TLR4/MyD88/NFKB signaling pathway and NLRP3 inflammasome activation
